Organism: Homo sapiens
Location: Cell membrane; Multi-pass membrane protein
General function: Involved in G-protein coupled receptor protein signaling pathway
Specific function: Receptor for gonadotropin releasing hormone II (GnRH II). This receptor mediates its action by association with G proteins that activate a phosphatidylinositol-calcium second messenger system (Potential)
Domains: 7tm_1 (PF00001)

Associated metabolites:
Calcium; Danazol; Gonadorelin (PMID 16916952, 16973761, 16712461, 15635044, 16720727); Nafarelin (PMID 17139284, 17016423, 14644830, 2137975, 14687742, 17097577, 9622415, 7996307, 1830521, 2140979, 2151003)

Gene Ontology:
Component: cell part; membrane part; intrinsic to membrane; integral to membrane
Function: transmembrane receptor activity; g-protein coupled receptor activity; protein-hormone receptor activity; gonadotropin-releasing hormone receptor activity; receptor activity; signal transducer activity; molecular transducer activity
Process: g-protein coupled receptor protein signaling pathway; cell surface receptor linked signaling pathway; signaling pathway; signaling

References:
PMID 16710414, PMID 11707068, PMID 11861490

Protein: Putative gonadotropin-releasing hormone II receptor (gene GNRHR2, UniProt Q96P88, HMDBP07714, locus 1q12); also called GnRH II receptor, GnRH-II-R, Type II GnRH receptor